Pathway figure: Expressional change of genes for the central carbon metabolic network in Kmmig1
Paper: MIG1 as a positive regulator for the histidine biosynthesis pathway and as a global regulator in thermotolerant yeast Kluyveromyces marxianus. Mochamad Nurcholis, et al. Sci Rep. 2019;9:9926. PMC6617469, Figure 4
Automatic matches of the figure's words to Homo sapiens gene names (unchecked): RAG2, GPD2, ACAD11, ADH6, MDH2, IDH2

Caption: Expressional change of genes for the central carbon metabolic network in Kmmig1. The ratio of the transcriptional level of each gene in Kmmig1 to that in the parental strain that is presented by log2(fold change) is shown at the right bottom side. Red-coloured bars: significantly up-regulated genes in Kmmig1; blue-coloured bars: significantly down-regulated genes; black-coloured bars: not significantly changed genes. In the central carbon metabolic network, significantly up-regulated and down-regulated genes in Kmmig1 are represented in red and blue, respectively, and genes that were not significantly changed in Kmmig1 are represented in black. Further details are given in Supplementary Information File .
